Organism: Escherichia coli K-12
EC: 4.2.1.3; 4.2.1.99
Copies in the complex: 2

Reactions catalysed
cis-Aconitic acid + Water => D-threo-Isocitric acid
Citric acid => Water + cis-Aconitic acid

Function
Involved in metabolic process. Citrate = isocitrate.

Enzyme or complex: Citrate hydro-lyase (Aconitate hydratase 2, acnB, UniProt P36683)